Relations of Homo sapiens SEPTIN2 in Comparative Toxicogenomics Database, through Pathway Commons
Gene-to-gene relations here were derived automatically, often by joining two papers through a shared chemical. They need not mean that one gene acts on the other.

SEPTIN2 has its expression controlled by FGF2 [PMID 37664457].
SEPTIN2 has its state changed by ABCC1 [PMID 12018890, 23052202, 26598702]; AQP9 [PMID 15336539, 16968895, 19100828, 23563754, 25953102, 26598702]; CSF3 [PMID 22940758, 26598702]; SLC2A1 [PMID 17064664, 26598702].
SEPTIN2 is affected by 17beta-hydroxy-17-methylestra-4,9,11-trien-3-one [PMID 17152098]; 2,3,7,8-tetrachlorodibenzodioxine [PMID 29704546, 33387578]; 4,4'-sulfonyldiphenol [PMID 34186270]; Arsenic Trioxide [PMID 26598702]; Bisphenol B [PMID 34186270]; CH-223191 [PMID 29704546]; FR900359 [PMID 37730182]; N-methyl-4-phenylpyridinium; Resveratrol [PMID 23557933]; U0126 [PMID 12710931]; acrolein [PMID 32699268, 32845096]; aflatoxin B1 [PMID 27153756]; alpha-pinene [PMID 32699268]; benzo[a]pyrene diol epoxide I [PMID 20018196]; bisphenol A [PMID 24909818, 34186270, 37567409]; bisphenol F [PMID 34186270]; cadmium dichloride [PMID 12160620]; cobalt dichloride [PMID 19320972]; cyclosporin A [PMID 25562108]; ellagic acid [PMID 12002526]; hydralazine [PMID 17183730]; indirubin [PMID 15056799]; ivermectin [PMID 32959892]; methylmercury chloride [PMID 28001369]; microcystin RR [PMID 19111056].
SEPTIN2 is affected by ozone [PMID 32699268, 32845096]; silicon dioxide [PMID 25351596]; tert-butyl hydroperoxide [PMID 15336504]; valproic acid [PMID 17183730, 25979313, 29154799]; volatile organic compound [PMID 32699268].